Reaction catalysed:
- Release of an N-terminal amino acid, Xaa, from a peptide or arylamide. Xaa is preferably Glu or Asp but may be other amino acids, including Leu, Met, His, Cys and Gln
Cofactors recorded on its proteins: Mn(2+) (66)

Swiss-Prot proteins (66 in 66 organisms):
- Citrobacter koseri (strain ATCC BAA-895 / CDC 4225-83 / SGSC4696): pepB (A8AD60)
- Cronobacter sakazakii (strain ATCC BAA-894) (Enterobacter sakazakii): pepB (A7MGW9)
- Enterobacter sp. (strain 638): pepB (A4WDA4)
- Escherichia coli (strain 55989 / EAEC): pepB (B7LDB5)
- Escherichia coli (strain ATCC 8739 / DSM 1576 / NBRC 3972 / NCIMB 8545 / WDCM 00012 / Crooks): pepB (B1IWD8)
- Escherichia coli (strain K12 / DH10B): pepB (B1XAZ8)
- Escherichia coli (strain K12 / MC4100 / BW2952): pepB (C4ZX98)
- Escherichia coli (strain K12): pepB (P37095)
- Escherichia coli (strain SE11): pepB (B6I595)
- Escherichia coli (strain SMS-3-5 / SECEC): pepB (B1LNH8)
- Escherichia coli (strain UTI89 / UPEC): pepB (Q1R8K9)
- Escherichia coli O127:H6 (strain E2348/69 / EPEC): pepB (B7UGW9)
- Escherichia coli O139:H28 (strain E24377A / ETEC): pepB (A7ZPW6)
- Escherichia coli O157:H7: pepB (P58473)
- Escherichia coli O157:H7 (strain EC4115 / EHEC): pepB (B5Z0Z6)
- Escherichia coli O17:K52:H18 (strain UMN026 / ExPEC): pepB (B7N6B0)
- Escherichia coli O1:K1 / APEC: pepB (A1AE61)
- Escherichia coli O45:K1 (strain S88 / ExPEC): pepB (B7MI07)
- Escherichia coli O6:H1 (strain CFT073 / ATCC 700928 / UPEC): pepB (Q8FF47)
- Escherichia coli O6:K15:H31 (strain 536 / UPEC): pepB (Q0TEW2)
- Escherichia coli O7:K1 (strain IAI39 / ExPEC): pepB (B7NRH2)
- Escherichia coli O8 (strain IAI1): pepB (B7M7M6)
- Escherichia coli O81 (strain ED1a): pepB (B7MYF7)
- Escherichia coli O9:H4 (strain HS): pepB (A8A329)
- Escherichia fergusonii (strain ATCC 35469 / DSM 13698 / CCUG 18766 / IAM 14443 / JCM 21226 / LMG 7866 / NBRC 102419 / NCTC 12128 / CDC 0568-73): pepB (B7LKB6)
- Haemophilus influenzae (strain 86-028NP): pepB (Q4QM33)
- Haemophilus influenzae (strain ATCC 51907 / DSM 11121 / KW20 / Rd): pepB (P58474)
- Klebsiella pneumoniae subsp. pneumoniae (strain ATCC 700721 / MGH 78578): pepB (A6TCE4)
- Klebsiella variicola (strain 342) (Klebsiella pneumoniae): pepB (B5XNK4)
- Pasteurella multocida (strain Pm70): pepB (Q9CM16)
- Pectobacterium atrosepticum (strain SCRI 1043 / ATCC BAA-672) (Erwinia carotovora subsp. atroseptica): pepB (Q6D266)
- Pectobacterium carotovorum subsp. carotovorum (strain PC1): pepB (C6DBI4)
- Photorhabdus laumondii subsp. laumondii (strain DSM 15139 / CIP 105565 / TT01) (Photorhabdus luminescens subsp. laumondii): pepB (Q7N231)
- Salmonella agona (strain SL483): pepB (B5F1B3)
- Salmonella arizonae (strain ATCC BAA-731 / CDC346-86 / RSK2980): pepB (A9MHK1)
- Salmonella choleraesuis (strain SC-B67): pepB (Q57LH5)
- Salmonella dublin (strain CT_02021853): pepB (B5FR78)
- Salmonella enteritidis PT4 (strain P125109): pepB (B5R595)
- Salmonella gallinarum (strain 287/91 / NCTC 13346): pepB (B5RD05)
- Salmonella newport (strain SL254): pepB (B4T0R5)
- Salmonella paratyphi B (strain ATCC BAA-1250 / SPB7): pepB (A9N1Y3)
- Salmonella paratyphi C (strain RKS4594): pepB (C0PYL4)
- Salmonella typhi: pepB (Q8Z4N3)
- Salmonella typhimurium (strain LT2 / SGSC1412 / ATCC 700720): pepB (Q9RF52)
- Serratia proteamaculans (strain 568): pepB (A8GHX6)
- Shigella boydii serotype 18 (strain CDC 3083-94 / BS512): pepB (B2TXU8)
- Shigella boydii serotype 4 (strain Sb227): pepB (Q31XW7)
- Shigella dysenteriae serotype 1 (strain Sd197): pepB (Q32D41)
- Shigella flexneri: pepB (Q83QK5)
- Shigella flexneri serotype 5b (strain 8401): pepB (Q0T1Z6)
- Shigella sonnei (strain Ss046): pepB (Q3YZ29)
- Vibrio atlanticus (strain LGP32) (Vibrio splendidus (strain Mel32)): pepB (B7VJT3)
- Vibrio campbellii (strain ATCC BAA-1116): pepB (A7MU37)
- Vibrio cholerae serotype O1 (strain ATCC 39315 / El Tor Inaba N16961): pepB (Q9KTX5)
- Vibrio parahaemolyticus serotype O3:K6 (strain RIMD 2210633): pepB (Q87S21)
- Vibrio vulnificus (strain CMCP6): pepB (Q8DEZ4)
- Vibrio vulnificus (strain YJ016): pepB (Q7MNF5)
- Yersinia pestis: pepB (P58475)
- Yersinia pestis (strain Pestoides F): pepB (A4TMU7)
- Yersinia pestis bv. Antiqua (strain Angola): pepB (A9R811)
- Yersinia pestis bv. Antiqua (strain Antiqua): pepB (Q1C5H7)
- Yersinia pestis bv. Antiqua (strain Nepal516): pepB (Q1CKA2)
- Yersinia pseudotuberculosis serotype I (strain IP32953): pepB (Q667Y8)
- Yersinia pseudotuberculosis serotype IB (strain PB1/+): pepB (B2K9R0)
- Yersinia pseudotuberculosis serotype O:1b (strain IP 31758): pepB (A7FFX8)
- Yersinia pseudotuberculosis serotype O:3 (strain YPIII): pepB (B1JRZ6)

This is EC 3.4.11.23, PepB aminopeptidase.
Other names: aminopeptidase B; peptidase B
Class: Hydrolases (EC 3.-.-.-) > Acting on peptide bonds (peptidases) (EC 3.4.-.-) > Aminopeptidases (EC 3.4.11.-)
Comments:
- A 270-kDa protein composed of six 46.3-kDa subunits.
- The pH optimum is in the alkaline range and activity is stimulated by KCl.
- Belongs to peptidase family M17.
